Pathway figure: An Optimized MRM-Based Workflow of the l-Arginine/Nitric Oxide Pathway Metabolites Revealed Disease- and Sex-Related Differences in the Cardiovascular Field
Paper: An Optimized MRM-Based Workflow of the l-Arginine/Nitric Oxide Pathway Metabolites Revealed Disease- and Sex-Related Differences in the Cardiovascular Field. Benedetta Porro, et al. Int J Mol Sci. 2022 Feb;23(3):1136. PMC8835333, F1

Caption: A schematic representation of the l-arginine/nitric oxide metabolic pathway in an endothelial cell.
